Taurine and hypotaurine metabolism in Thermotoga sp. RQ7
Subsystem of Gautam2020-Metabolic network of Thermotoga sp. Strain RQ7 (BioModels BIOMD0000001092), a genome-scale metabolic model of Thermotoga sp. RQ7. It holds 4 reactions and 3 genes.
The model assigns no subsystems; reactions are grouped by the KEGG pathway of their KEGG reaction, so a group may be only a fragment of its pathway.

1. Glutamate dehydrogenase (NAD), EC 1.4.1.3, 1.4.1.2, 1.4.1.4
   L-Glutamate + H2O + NAD <-> 2_Oxoglutarate + H + NADH; Nicotinamide adenine dinucleotide - reduced + Ammonium  (cytosol)
   Genes: TRQ7_RS09085
   Rhea 15135, 15136; KEGG R00243; MetaNetX MNXR100085

2. Glutamate dehydrogenase (NAD), EC 1.4.1.3, 1.4.1.2, 1.4.1.4
   L-Glutamate + H2O + NAD <-> 2_Oxoglutarate + 2 H + NADH; Nicotinamide adenine dinucleotide - reduced + Ammonium  (cytosol)
   Rhea 15135, 15136; KEGG R00243; MetaNetX MNXR100085

3. Phosphate acetyl/butaryl transferase, EC 2.3.1.8
   Acetyl_CoA + Phosphate <-> Acetylphosphate + CoA  (cytosol)
   Genes: TRQ7_RS08535
   Rhea 19521, 19523; KEGG R00230; MetaNetX MNXR103319

4. ATP acetate phosphotransferase c, EC 2.7.2.15, 2.7.2.1
   ATP + Acetate <-> ADP + Acetylphosphate  (cytosol)
   Genes: TRQ7_RS03465
   Rhea 11354, 11355; KEGG R00315; MetaNetX MNXR95269

Genes: TRQ7_RS09085, TRQ7_RS08535, TRQ7_RS03465